RmgR - Bacillales
Bacillales, RegPrecise 3

Biological process: Rhamnogalacturonides utilization
Regulator family: AraC
Regulator type: Transcription factor
Regulation mode: activator
Genomes: Bacillus clausii KSM-K16 (11 genes); Oceanobacillus iheyensis HTE831 (7 genes); Bacillus subtilis subsp. subtilis str. 168 (7 genes); Bacillus halodurans C-125 (11 genes); Bacillus licheniformis DSM 13 (7 genes); Bacillus pumilus SAFR-032 (5 genes); Paenibacillus sp. JDR-2 (3 genes)
Most common sites: TCATTT-(13)-TCTTTT, TCATTT-(13)-TCATTT, TCATTT-(13)-gCAaaT, TCAATT-(12)-TCATTA, TCATTA-(13)-TCATTT, TCATCT-(13)-TCTTTT

Regulated gene orthologs, most conserved first:
- yteP (Predicted unsaturated rhamnogalacturonyl ABC transporter, permease component 1): 7 of 7 genomes (ABC1145, OB2090, BSU30135, BH0484, BLi03166, BPUM_2660, Pjdr2_1803)
- rhiN2 (Rhamnogalacturonyl hydrolase (EC 3.2.1.172)): 6 of 7 genomes (ABC1149, OB2086, BSU30120, BH0485, BLi03165, BPUM_2659)
- yteS (putative lipoprotein required for rhamnogalaturonan degradation): 6 of 7 genomes (ABC1150, OB2085, BSU30110, BH0486, BLi03164, BPUM_2658)
- ytcP (Predicted unsaturated rhamnogalacturonyl ABC transporter, permease component 2): 5 of 7 genomes (ABC1146, OB2089, BSU30170, BLi03169, Pjdr2_1804)
- yteT (Putative dehydrogenase of rhamnogalaturonan degradation): 5 of 7 genomes (ABC1152, BSU30100, BH0487, BLi03163, BPUM_2657)
- ytcQ (Predicted unsaturated rhamnogalacturonyl ABC transporter, substrate-binding component): 4 of 7 genomes (ABC1144, BSU30160, BLi03168, Pjdr2_1802)
- yteU (Putative membrane enzyme for rhamnogalaturonan degradation): 4 of 7 genomes (BSU30090, BH0488, BLi03162, BPUM_2656)
- xylB (Beta-xylosidase (EC 3.2.1.37)): 2 of 7 genomes (ABC1148, OB2087)
- uxaA (Altronate hydrolase (EC 4.2.1.7)): 2 of 7 genomes (ABC1153, BH0490)
- uxaB (Altronate oxidoreductase (EC 1.1.1.58)): 2 of 7 genomes (ABC1154, BH0492)
- pglR (Polygalacturonase): 1 of 7 genomes (OB2088)
- rhgT (Rhamnogalacturonan acetylesterase): 1 of 7 genomes (OB2084)
- BH0489 (Sodium dependent transporter): 1 of 7 genomes (BH0489)
- BH0491 (Putative peptidase): 1 of 7 genomes (BH0491)
- BH0493 (Uronate isomerase, family BH0493 (EC 5.3.1.12)): 1 of 7 genomes (BH0493)
- pelX (Exopolygalacturonate lyase): 1 of 7 genomes (BH0494)
